Source: MetaCyc pathway diagram

Processes:
1. NAD(P)+ + androsterone => NAD(P)H + 5α-androstane-3,17-dione + H+
   catalysed by: DD-3; 3α hydroxysteroid dehydrogenase III; HsdA; CDR [cytoplasm]
2. A + 5α-androstane-3,17-dione => A(H2) + androst-4-ene-3,17-dione
   catalysed by: TesI [plasma membrane]
3. NAD(P)H + H+ + androst-4-ene-3,17-dione => NAD(P)+ + testosterone
   catalysed by: Hsd

The pathway described above is: testosterone and androsterone degradation to androstendione (aerobic)

Identifier: PWY-6943
